Reaction: 2 O2 + alpha-Linolenate + Reduced acceptor <-> Unknown + H2O + Acceptor (SABIO-RK)

Homo sapiens: prostaglandin-endoperoxide synthase (EC 1.14.99.1), PTGS2 (P35354). Source: Divergent cyclooxygenase responses to fatty acid structure and peroxide level in fish and mammalian prostaglandin H synthases (PMID 16770009).
  Reduced acceptor + O2 + alpha-Linolenate => Unknown + Acceptor + H2O; rate law Michaelis-Menten; recombinant; pH 7.2, 25 °C; concentration(alpha-Linolenate) 2e-06 to 0.00015 M, Km(alpha-Linolenate) 4.8e-06 ± 8e-07 M
Ovis aries: prostaglandin-endoperoxide synthase (EC 1.14.99.1), PTGS1 (P05979). Source: Divergent cyclooxygenase responses to fatty acid structure and peroxide level in fish and mammalian prostaglandin H synthases (PMID 16770009).
  O2 + Reduced acceptor + alpha-Linolenate => H2O + Unknown + Acceptor; tissue seminal vesicle; rate law Michaelis-Menten; pH 7.2, 25 °C; Km(alpha-Linolenate) 7.1e-06 ± 8e-07 M, concentration(alpha-Linolenate) 2e-06 to 0.00015 M
Salvelinus fontinalis: prostaglandin-endoperoxide synthase (EC 1.14.99.1), PGS-1 (Q9PTN3). Source: Divergent cyclooxygenase responses to fatty acid structure and peroxide level in fish and mammalian prostaglandin H synthases (PMID 16770009).
  O2 + alpha-Linolenate + Reduced acceptor => Unknown + H2O + Acceptor; rate law Michaelis-Menten; recombinant; pH 7.2, 25 °C; concentration(alpha-Linolenate) 2e-06 to 0.00015 M, Km(alpha-Linolenate) 8.2e-05 ± 3.4e-05 M
Salvelinus fontinalis: prostaglandin-endoperoxide synthase (EC 1.14.99.1), PGS-2 (Q9PW89). Source: Divergent cyclooxygenase responses to fatty acid structure and peroxide level in fish and mammalian prostaglandin H synthases (PMID 16770009).
  Reduced acceptor + alpha-Linolenate + O2 => Unknown + H2O + Acceptor; rate law Michaelis-Menten; recombinant; pH 7.2, 25 °C; concentration(alpha-Linolenate) 2e-06 to 0.00015 M, Km(alpha-Linolenate) 1.01e-05 ± 3.4e-06 M